cellulose degradation (BRENDA pathway; reactions matched in BKMS-react)

- cellobionic acid phosphorylase (EC 2.4.1.321): 4-O-beta-D-glucopyranosyl-D-gluconate + phosphate = alpha-D-glucose 1-phosphate + D-gluconate
   note: natural substrates
   ids: MetaCyc RXN-15204; SABIO-RK 14120; BRENDA BR50874
- cellodextrin phosphorylase (EC 2.4.1.49): (1,4-beta-D-glucosyl)n + phosphate = (1,4-beta-D-glucosyl)n-1 + alpha-D-glucose 1-phosphate
   note: natural substrates
   ids: KEGG R02888,R06022; BRENDA BS322816
- glucan 1,3-beta-glucosidase (EC 3.2.1.58) [Saccharomyces cerevisiae S288C BGL2, EXG1, EXG2, SPR1]; licheninase (EC 3.2.1.73) [Bacillus subtilis subsp. subtilis str. 168 bglS]; glucan 1,4-beta-glucosidase (EC 3.2.1.74); beta-glucosidase (EC 3.2.1.21) [Homo sapiens GBA3; Escherichia coli K-12 bglX; Arabidopsis thaliana BGLU1, BGLU2, BGLU3, BGLU4, BGLU5, BGLU6, BGLU7, BGLU8, BGLU9, BGLU10, BGLU11, BGLU12]; beta-mannosidase (EC 3.2.1.25) [Homo sapiens MANBA; Mus musculus Manba]; cellulase (EC 3.2.1.4) [Escherichia coli K-12 bcsZ; Arabidopsis thaliana At1g75680, At2g32990, At2g44540, At2g44550, At2g44560, At2g44570, At3g43860, At4g02290, At4g09740, At4g11050, CEL2, At4g23560; Bacillus subtilis subsp. subtilis str. 168 eglS]: cellopentaose + H2O = cellotetraose + beta-D-glucose
   note: natural substrates
   ids: KEGG R03802,R06107; SABIO-RK 3559; BRENDA BS372653,BS372654
- lytic cellulose monooxygenase (C4-dehydrogenating) (EC 1.14.99.56): [(1->4)-beta-D-glucosyl]n+m + reduced acceptor + O2 = 4-dehydro-beta-D-glucosyl-[(1->4)-beta-D-glucosyl]n-1 + [(1->4)-beta-D-glucosyl]m + acceptor + H2O
   note: natural substrates, generic
   ids: BRENDA BR52043
- lytic cellulose monooxygenase (C1-hydroxylating) (EC 1.14.99.54): [(1->4)-beta-D-glucosyl]n+m + reduced acceptor + O2 = [(1->4)-beta-D-glucosyl]m-1-(1->4)-D-glucono-1,5-lactone + [(1->4)-beta-D-glucosyl]n + acceptor + H2O
   note: natural substrates, generic, polymer
   ids: BRENDA BR51674
- spontaneous reaction (EC 0.0.0.0): cellooligosaccharide-C1-lactone + H2O = C1/C4-oxidized cello-oligosaccharides
   note: natural substrates, generic
   ids: BRENDA BR52898
- beta-glucosidase (EC 3.2.1.21) [Homo sapiens GBA3; Escherichia coli K-12 bglX; Arabidopsis thaliana BGLU1, BGLU2, BGLU3, BGLU4, BGLU5, BGLU6, BGLU7, BGLU8, BGLU9, BGLU10, BGLU11, BGLU12]; beta-mannosidase (EC 3.2.1.25) [Homo sapiens MANBA; Mus musculus Manba]; glucan 1,3-beta-glucosidase (EC 3.2.1.58) [Saccharomyces cerevisiae S288C BGL2, EXG1, EXG2, SPR1]; glucan 1,4-beta-glucosidase (EC 3.2.1.74); Sulfolobus solfataricus beta-glycosidase (EC 3.2.1.B26); Thermus thermophilus beta-glycosidase (EC 3.2.1.B41): cellotetraose + H2O = cellotriose + D-glucose
   note: natural substrates
   ids: KEGG R03801,R06106; SABIO-RK 3558; BRENDA BS372658
- cellobiose dehydrogenase (acceptor) (EC 1.1.99.18): cellobiose + acceptor = cellobiono-1,5-lactone + reduced acceptor
   note: natural substrates, generic
   ids: KEGG R01443,R06246; MetaCyc CELLOBIOSE-DEHYDROGENASE-ACCEPTOR-RXN; BRENDA BR29371
- cellodextrin phosphorylase (EC 2.4.1.49): [(1->4)-beta-D-glucosyl]n + phosphate = [(1->4)-beta-D-glucosyl]n-1 + alpha-D-glucose 1-phosphate
   note: natural substrates, generic, polymer
   ids: BRENDA BR44229
- licheninase (EC 3.2.1.73) [Bacillus subtilis subsp. subtilis str. 168 bglS]; glucan 1,4-beta-glucosidase (EC 3.2.1.74); cellulose 1,4-beta-cellobiosidase (non-reducing end) (EC 3.2.1.91); xyloglucan-specific endo-beta-1,4-glucanase (EC 3.2.1.151) [Arabidopsis thaliana XTH15, XTH31]; cellulose 1,4-beta-cellobiosidase (reducing end) (EC 3.2.1.176); beta-glucosidase (EC 3.2.1.21) [Homo sapiens GBA3; Escherichia coli K-12 bglX; Arabidopsis thaliana BGLU1, BGLU2, BGLU3, BGLU4, BGLU5, BGLU6, BGLU7, BGLU8, BGLU9, BGLU10, BGLU11, BGLU12]; beta-mannosidase (EC 3.2.1.25) [Homo sapiens MANBA; Mus musculus Manba]; glucan endo-1,3-beta-D-glucosidase (EC 3.2.1.39) [Saccharomyces cerevisiae S288C DSE4, ACF2, TOH1, TOS1; Arabidopsis thaliana BG1, BG3, BG4, BG5, At4g16260, At5g42100, At1g32860, At4g29360, At5g56590, At2g27500, At1g11820, At1g66250]; cellulase (EC 3.2.1.4) [Escherichia coli K-12 bcsZ; Arabidopsis thaliana At1g75680, At2g32990, At2g44540, At2g44550, At2g44560, At2g44570, At3g43860, At4g02290, At4g09740, At4g11050, CEL2, At4g23560; Bacillus subtilis subsp. subtilis str. 168 eglS]: cellotriose + H2O = cellobiose + glucose
   note: natural substrates
   ids: KEGG R01444,R02887,R06105; SABIO-RK 1626; BRENDA BS259927,BS372652,BS372661,BS392069
- spontaneous reaction (EC 0.0.0.0): cellobiono-1,5-lactone + H2O = cellobionate
   note: natural substrates
   ids: BRENDA BR52897
- cellobiose phosphorylase (EC 2.4.1.20); cellodextrin phosphorylase (EC 2.4.1.49): cellobiose + phosphate = alpha-D-glucose 1-phosphate + D-glucose
   note: natural substrates
   ids: KEGG R00952,R06056; MetaCyc CELLOBIOSE-PHOSPHORYLASE-RXN; SABIO-RK 1265; BRENDA BR47499,BS376461,BS420469
- phloretin hydrolase (EC 3.7.1.4); glucan 1,3-beta-glucosidase (EC 3.2.1.58) [Saccharomyces cerevisiae S288C BGL2, EXG1, EXG2, SPR1]; endo-1,3(4)-beta-glucanase (EC 3.2.1.6); glycosylceramidase (EC 3.2.1.62) [Homo sapiens LCT]; glucan 1,4-beta-glucosidase (EC 3.2.1.74); Sulfolobus solfataricus beta-glycosidase (EC 3.2.1.B26); Pyrococcus furiosus beta-glycosidase (EC 3.2.1.B28); Sulfolobus shibatae beta-glycosidase (EC 3.2.1.B33); Sulfolobus acidocaldarius beta-glycosidase (EC 3.2.1.B34); Thermococcus kodakaraensis beta-glycosidase (EC 3.2.1.B35); Pyrococcus horikoshii beta-glycosidase (EC 3.2.1.B40); tannase (EC 3.1.1.20); lactase (EC 3.2.1.108) [Homo sapiens LCT]; beta-primeverosidase (EC 3.2.1.149); beta-glucosidase (EC 3.2.1.21) [Homo sapiens GBA3; Escherichia coli K-12 bglX; Arabidopsis thaliana BGLU1, BGLU2, BGLU3, BGLU4, BGLU5, BGLU6, BGLU7, BGLU8, BGLU9, BGLU10, BGLU11, BGLU12]; beta-galactosidase (EC 3.2.1.23) [Homo sapiens GLB1, GLB1L, GLB1L2, GLB1L3; Mus musculus Glb1, Glb1l, Glb1l2, Glb1l3; Escherichia coli K-12 ebgA, lacZ; Arabidopsis thaliana BGAL10, BGAL11, BGAL12, BGAL13, BGAL14, BGAL15, BGAL16, BGAL17, BGAL1, BGAL2, BGAL3, BGAL4; Bacillus subtilis subsp. subtilis str. 168 yesZ, ganA]; beta-mannosidase (EC 3.2.1.25) [Homo sapiens MANBA; Mus musculus Manba]; alpha,alpha-trehalase (EC 3.2.1.28) [Homo sapiens TREH; Mus musculus Treh; Saccharomyces cerevisiae S288C ATH1, NTH1, NTH2; Escherichia coli K-12 treA, treF; Arabidopsis thaliana TRE1]; beta-D-fucosidase (EC 3.2.1.38); glucan endo-1,3-beta-D-glucosidase (EC 3.2.1.39) [Saccharomyces cerevisiae S288C DSE4, ACF2, TOH1, TOS1; Arabidopsis thaliana BG1, BG3, BG4, BG5, At4g16260, At5g42100, At1g32860, At4g29360, At5g56590, At2g27500, At1g11820, At1g66250]; cellulase (EC 3.2.1.4) [Escherichia coli K-12 bcsZ; Arabidopsis thaliana At1g75680, At2g32990, At2g44540, At2g44550, At2g44560, At2g44570, At3g43860, At4g02290, At4g09740, At4g11050, CEL2, At4g23560; Bacillus subtilis subsp. subtilis str. 168 eglS]: cellobiose + H2O = 2 beta-D-glucose
   note: retaining anomeric configuration (see R00026); The enzymatic hydrolysis of cellulose involves three types of cellulases (endoglucanases, exoglucanases and β-glucosidases) working in synergy. Endoglucanases (|FRAME: RXN-2043 "EC 3.2.1.4"|) randomly cleave the β-1,4 glycosidic linkages of cellulose; Exoglucanases (such as cellobiohydrolases, |FRAME: 3.2.1.91-RXN EC 3.2.1.91"|) attack cellulose chain ends to produce the constitutive unit of cellulose, cellobiose (a dimer of glucose linked by a β-1,4 glycosidic bond); and β-glucosidases (|FRAME: 3.2.1.21-RXN "EC 3.2.1 21"|) hydrolyse cellobiose into two molecules of glucose.; natural substrates
   ids: KEGG R00026,R00306,R06092,R06104; MetaCyc RXN-10773,RXN-22894; SABIO-RK 618,799; BRENDA BS189636,BS372807
Gene names in square brackets are Swiss-Prot proteins with that EC number.